MNXR189396: glycine dehydrogenase (cyanide-forming)

Reaction: 2 AH2 + CO2 + hydrogen cyanide = glycine + 2 A
Not balanced or not checked.
EC numbers: 1.4.99.5 (glycine dehydrogenase (cyanide-forming))

The same reaction in each source database:
- Rhea 15821: glycine + 2 A = hydrogen cyanide + 2 AH2 + CO2
